Molybdopterin biosynthesis in Shewanella halifaxensis (strain HAW-EB4)

Class: Cofactor biosynthesis

Member: Cyclic pyranopterin monophosphate synthase, gene moaC (Shal_0124), UniProt B0TMA7, EC 4.6.1.17
  (8S)-3',8-cyclo-7,8-dihydroguanosine 5'-triphosphate = cyclic pyranopterin phosphate + diphosphate [RHEA:49580]
  Evidence for the pathway: by sequence model
